Drug: Racepinephrine hydrochloride (USP)
KEGG drug D05689

Properties
* Formula: C9H13NO3. HCl
* Exact mass: 219.0662
* Mol weight: 219.66

Efficacy
* Bronchodilator

Targets
* ADRA1
* ADRA2
* ADRB

Pathways of the targets
* cGMP-PKG signaling pathway (hsa04022)
* cAMP signaling pathway (hsa04024)
* Neuroactive ligand-receptor interaction (hsa04080)

Class
* Cardiovascular agent
* DG01951  Catecholamine adrenergic receptor agonist

Classification
* Drug groups > Cardiovascular agent > DG01951  Catecholamine adrenergic receptor agonist > DG01444  Racepinephrine
* Target-based classification of drugs > G Protein-coupled receptors > Rhodopsin family > Adrenaline > ADRA1
* Target-based classification of drugs > G Protein-coupled receptors > Rhodopsin family > Adrenaline > ADRA2
* Target-based classification of drugs > G Protein-coupled receptors > Rhodopsin family > Adrenaline > ADRB

Comment
* Catecholamine derivative
* Chemical structure group: DG01444

Cross-references
* PubChem: 47207350
* LigandBox: D05689
